Organism: Porphyromonas gingivalis (strain ATCC 33277 / DSM 20709 / CIP 103683 / JCM 12257 / NCTC 11834 / 2561)

Member: N-acetylmuramic acid 6-phosphate etherase, gene murQ (PGN_1196), UniProt B2RK20, EC 4.2.1.126
  N-acetyl-D-muramate 6-phosphate + H2O = N-acetyl-D-glucosamine 6-phosphate + (R)-lactate [RHEA:26410]
  Function: Specifically catalyzes the cleavage of the D-lactyl ether substituent of MurNAc 6-phosphate, producing GlcNAc 6-phosphate and D-lactate.
  Evidence for the pathway: by sequence model

Pathway: N-acetylmuramate degradation (amino-sugar metabolism) in Porphyromonas gingivalis (strain ATCC 33277 / DSM 20709 / CIP 103683 / JCM 12257 / NCTC 11834 / 2561).
